Organism: Homo sapiens
Location: Cell membrane; Multi-pass membrane protein
General function: Involved in G-protein coupled receptor protein signaling pathway
Specific function: Receptor for NPAF (A-18-F-amide) and NPFF (F-8-F-amide) neuropeptides, also known as morphine-modulating peptides. Can also be activated by a variety of naturally occurring or synthetic FMRF-amide like ligands. This receptor mediates its action by association with G proteins that activate a phosphatidylinositol- calcium second messenger system
Domains: 7tm_1 (PF00001)

Associated metabolites:
Calcium

Gene Ontology:
Component: integral to membrane; intrinsic to membrane; membrane part; cell part
Function: neuropeptide receptor activity; peptide receptor activity, g-protein coupled; peptide receptor activity; receptor activity; signal transducer activity; molecular transducer activity
Process: g-protein coupled receptor protein signaling pathway; cell surface receptor linked signaling pathway; signaling pathway; signaling

References:
PMID 15489334, PMID 18187866, PMID 11024015, PMID 11025660

Protein: Neuropeptide FF receptor 1 (gene NPFFR1, UniProt Q9GZQ6, HMDBP07847, locus 10q21-q22); also called G-protein coupled receptor 147, RFamide-related peptide receptor OT7T022